# Aurora B

Organism: Rattus norvegicus
Source: Phospho.ELM

Substrates and sites (1):
- Myl9 (myosin light chain 9): S20 TTKKRPQSATSNVFAMFDQSQ; PMID 11098131
